Organism: Rattus norvegicus
Source: PhosphoSitePlus regulatory sites

Modified sites with a known effect (4):
- Y317 phosphorylation: STVSFNPyEPTGGAW | function: enzymatic activity, inhibited | PMID 10605028; 20828828
- Y342 phosphorylation: LPMDTEVyESPYADP | function: enzymatic activity, induced | PMID 12417718
- Y624 phosphorylation: ELRLRNYyYDVVN__ | function: molecular association, regulation; phosphorylation; enzymatic activity, induced | protein binding: FCER1G (induced) | note: mutation of this site stimulates phosphorylation of Y317, Y519 and Y520;  required for activation of ERK1/2 and p38MAP kinases;  required for activation of NFAT and NFkB | PMID 20554527
- Y625 phosphorylation: LRLRNYYyDVVN___ | function: molecular association, regulation; phosphorylation; enzymatic activity, induced | protein binding: FCER1G (induced) | note: mutation of this site stimulates phosphorylation of Y317, Y519 and Y520;  required for activation of ERK1/2 and p38MAP kinases;  required for activation of NFAT and NFkB | PMID 20554527

Protein: Syk (spleen associated tyrosine kinase)
Protein type: EC 2.7.10.2; KINASE; Kinase, protein; Protein kinase, TK; Protein kinase, tyrosine (non-receptor)
UniProt: Q64725
